Text mining of the figure suggests these Homo sapiens genes: BLNK, CA1, SQLE, SYK, PAK3, CA3, PRKCB, CA4, PRKCA, PRKACA, RICTOR, CSNK2A1, CA6, CA14, CA7, CA12, CA9, RPTOR, PLN, TRIO
Text mining of the figure suggests these Mus musculus genes: Blnk, Sqle, ptr, Syk, Pak3, Prkcb, Prkca, Prkaca, Rictor, Csnk2a1, Rptor, Pln, Pt, Trio

Caption: (A) Diagram of ellagic acid target proteins from the DrugBank database. (B) Network of the 17 EA-targeted proteins and their interactions from the STRING database (non-interacting proteins were removed).
Paper: Ellagic acid exerts antitumor effects via the PI3K signaling pathway in endometrial cancer. Yizi Wang, et al. J Cancer. 2019;10(15):3303-3314. PMC6603400, F1
Pathway figure: Diagram of ellagic acid target proteins from the DrugBank database
